Automatic matches of the figure's words to Homo sapiens gene names (unchecked): APC, IFNG, JAK2, BTN3A3, BTN3A1, STAT3, BTN3A2, IL4

Caption: BTN3A interaction patterns and signaling pathways. BTN3A-dependent co-stimulatory mechanisms: (1) engagement of BTN3A with its putative ligand on APC and/or (2) treatment of BTN3A with CD277 mAb 20.1 provides a co-stimulatory T cell activation signal that induces production of IL-2 and IFNγ as well as T cell proliferation via the PI3K/AKT signaling pathway. BTN3A-dependent co-inhibitory mechanisms; (3) interaction of BTN3A with a specific mAb 232.5 suppresses c-FLIP expression. The cellular inhibitory protein type FLICE-like (c-FLIP) is well-known to promote the maturation and survival of T cells through interaction with pro-caspase, which activates the activation cascade ERK/NF-κB. The inhibition of c-FLIP expression by BTN3A triggers an inhibiting signal that interferes with the production of IFNγ, IL-4, and the proliferation of T cells. (4) BTN3A1 binds the N-mannosylated residues of CD45 and, thus, elicits the inhibition of the TCR signal on T cells. CD45 is well recognized to play a key role in T cell activation through the TCR signaling pathway. The BTN3A1 and BTN3A2 provide differential regulation of NKp30-induced IFNγ production: (5) The co-engagement of BTN3A1 with NKp30 after treatment with anti-NKp30 mAb modulates the NKp30-induced IFN-γ production, (6) whereas the lack of B30.2 domain in the BTN3A2 structure impair the co-engagement of BTN3A2 with NKp30 and thus lead to the attenuation of the NKp30-induced IFN-γ production. LSECtin on tumor-associated macrophages improves the stemness of tumor cells through interaction with BTN3A receptor: (7) BTN3A1/2 Interaction with LSECtin in tumor cells actives the JAK2/STAT3 signaling pathway, which promotes cancer cell survival, invasion, and proliferation.
Paper: BTN3A: A Promising Immune Checkpoint for Cancer Prognosis and Treatment. Abdou-samad Kone, et al. Int J Mol Sci. 2022 Nov;23(21):13424. PMC9653866, F2
Pathway figure: BTN3A: A Promising Immune Checkpoint for Cancer Prognosis and Treatment
